RAD10 (SGD:S000004560)
GO-CAM causal activity model. Organism: Saccharomyces cerevisiae S288C.

Annotated activities:
- RAD10 acts in removal of nonhomologous ends [mutant phenotype: PMID 7891718]
- RAD10 acts in DNA amplification [mutant phenotype: PMID 23271978]
- RAD10 acts in meiotic mismatch repair [mutant phenotype: PMID 11514439]
- RAD10 acts in double-strand break repair via single-strand annealing, removal of nonhomologous ends [mutant phenotype: PMID 7891718]
- RAD10 acts in mitotic recombination [mutant phenotype: PMID 2188090]
- RAD10 acts in nucleotide-excision repair [direct assay: PMID 7559571]
- RAD10 has single-stranded DNA binding [direct assay: PMID 1741062]
Other statements:
- RAD10 (contributes to single-stranded DNA endonuclease activity) [direct assay: PMID 8253764]
- RAD10 (located in nucleus) [direct assay: PMID 9852079]
- RAD10 (part of nucleotide-excision repair factor 1 complex) [physical interaction: PMID 8621533]